ZNF774: pathway-derived functional interactions
Reactome functional interaction network. Organism: Homo sapiens.

- ZNF774 is acted on by [expression control] FOS, NFYA, SP1.